Curated chemical-gene interactions, Comparative Toxicogenomics Database
Organism: Danio rerio

The compound results in increased activity of protein:
- cat, gpx1a (PMID 37852100)

Interactions in context:
- the compound inhibits the reaction [Lipids results in decreased expression of ABCA1A mRNA] (PMID 37852100)
- the compound inhibits the reaction [Lipids results in decreased expression of ABCA1A protein] (PMID 37852100)
- the compound inhibits the reaction [Lipids results in decreased expression of CYP7A1 mRNA] (PMID 37852100)
- the compound inhibits the reaction [Lipids results in increased expression of HMGCRA mRNA] (PMID 37852100)
- the compound inhibits the reaction [Lipids results in decreased expression of PPARA mRNA] (PMID 37852100)
- the compound inhibits the reaction [Lipids results in decreased expression of PPARG mRNA] (PMID 37852100)
- the compound inhibits the reaction [Lipids results in decreased expression of PPARG protein] (PMID 37852100)
- the compound inhibits the reaction [Lipids results in decreased expression of SREBF1 mRNA] (PMID 37852100)
- the compound inhibits the reaction [Lipids results in decreased expression of SREBF2 mRNA] (PMID 37852100)

Effects on cell and tissue processes:
- the compound inhibits the reaction [Lipids results in increased lipid import into cell], in Embryo, Nonmammalian (PMID 37852100)
- the compound inhibits the reaction [Lipids results in decreased negative regulation of cholesterol storage], in Embryo, Nonmammalian (PMID 37852100)
- the compound inhibits the reaction [Lipids results in decreased negative regulation of high-density lipoprotein particle clearance], in Embryo, Nonmammalian (PMID 37852100)
- the compound inhibits the reaction [Lipids results in decreased negative regulation of sequestering of triglyceride], in Embryo, Nonmammalian (PMID 37852100)
- the compound inhibits the reaction [Lipids results in decreased positive regulation of locomotion involved in locomotory behavior], in Embryo, Nonmammalian (PMID 37852100)
- the compound inhibits the reaction [Lipids results in decreased positive regulation of low-density lipoprotein particle clearance], in Embryo, Nonmammalian (PMID 37852100)

Compound: danggui-shaoyao-san (MeSH C531150)
